A drug group

Class
  Blood modifier agent
  DG01950  Antithrombotic agent
  DG01511  Thrombin inhibitor
  Metabolizing enzyme substrate
  DG01633  CYP3A/CYP3A4 substrate
  DG02913  CYP3A4 substrate

Name of this drug group: Argatroban
KEGG drug group DG00163

Members
  C04931  Argatroban
  D00181  Argatroban (USP); Argatroban hydrate (JP19)  <JP/US>

Comment
  ATC code: B01AE03
